MNXR116223: reaction in the MetaNetX namespace

Reaction: adamantanone + 2 a reduced putidaredoxin [iron-sulfur] cluster + 2 H(+) + O2 = idramantone + 2 an oxidized putidaredoxin [iron-sulfur] cluster + H2O
Mass and charge balanced.
Compounds:
- adamantanone (MNXM10588; chebi:40611), C10H14O, charge 0, SMILES O=C1C2CC3CC(C2)CC1C3
- a reduced putidaredoxin [iron-sulfur] cluster (MNXM163571; metacycM:Reduced-Putidaredoxins), Fe2S2*8, charge 1, SMILES [*][*][Fe+2]1([*][*])[S-2][Fe+3]([*][*])([*][*])[S-2]1
- H(+) (MNXM1; mnx:PROTON), H, charge 1, SMILES [H+]
- O2 (MNXM735438; chebi:15379), O2, charge 0, SMILES O=O
- idramantone (MNXM11853; chebi:48581), C10H14O2, charge 0, SMILES O=C1C2CC3CC1CC(O)(C3)C2
- an oxidized putidaredoxin [iron-sulfur] cluster (MNXM12543; metacycM:Oxidized-Putidaredoxins), Fe2S2*8, charge 2, SMILES [*][*][Fe+3]1([*][*])[S-2][Fe+3]([*][*])([*][*])[S-2]1
- H2O (WATER; mnx:WATER), H2O, charge 0, SMILES [H]O[H]
EC numbers: 1.14.15

The same reaction in each source database:
- MetaCyc R421-RXN: adamantanone + dioxygen + 2 a reduced putidaredoxin [iron-sulfur] cluster + 2 H+ => 5-hydroxyadamantan-2-one + 2 an oxidized putidaredoxin [iron-sulfur] cluster + H2O
- ModelSEED rxn41773: O2 + 2 H+ + 2-adamantanone + 2 Reduced-Putidaredoxins = H2O + 5-hydroxyadamantan-2-one + 2 Oxidized-Putidaredoxins
